One subsystem of iYL1228, a genome-scale metabolic model of Klebsiella pneumoniae subsp. pneumoniae MGH 78578: 18 reactions and 21 genes.

1. Acetolactate synthase, EC 2.2.1.6
   H+ + 2 Pyruvate → (S)-2-Acetolactate + CO2  (cytosol)
   Genes: (ilvN and ilvB) or (ilvM and ilvG) or (ilvI and ilvH)

2. Ketol-acid reductoisomerase (2,3-dihydroxy-3-methylbutanoate), EC 1.1.1.86, 1.1.1.383
   (R)-2,3-Dihydroxy-3-methylbutanoate + NADP+ ⇌ (S)-2-Acetolactate + H+ + NADPH  (cytosol)
   Genes: ilvC

3. Dihydroxy-acid dehydratase (2,3-dihydroxy-3-methylbutanoate), EC 4.2.1.9
   (R)-2,3-Dihydroxy-3-methylbutanoate → 3-Methyl-2-oxobutanoate + H2O  (cytosol)
   Genes: ilvD

4. 2-isopropylmalate synthase, EC 2.3.3.13
   3-Methyl-2-oxobutanoate + Acetyl-CoA + H2O → 3-Carboxy-3-hydroxy-4-methylpentanoate + CoA + H+  (cytosol)
   Genes: leuA or KPN_03016

5. 2-isopropylmalate hydratase, EC 4.2.1.33
   2-Isopropylmaleate + H2O ⇌ 3-Carboxy-3-hydroxy-4-methylpentanoate  (cytosol)
   Genes: leuC and leuD

6. Valine transaminase, EC 2.6.1.42, 2.6.1.6
   2-Oxoglutarate + L-Valine ⇌ 3-Methyl-2-oxobutanoate + L-Glutamate  (cytosol)
   Genes: ilvE

7. Isoleucine transaminase, EC 2.6.1.42
   2-Oxoglutarate + L-Isoleucine ⇌ (S)-3-Methyl-2-oxopentanoate + L-Glutamate  (cytosol)
   Genes: ilvE

8. Leucine transaminase (irreversible), EC 2.6.1.42, 2.6.1.6, 2.6.1.67
   4-Methyl-2-oxopentanoate + L-Glutamate → 2-Oxoglutarate + L-Leucine  (cytosol)
   Genes: KPN_01365 or tyrB or ilvE

9. 3-isopropylmalate dehydrogenase, EC 1.1.1.85
   3-Carboxy-2-hydroxy-4-methylpentanoate + NAD+ → 3-Carboxy-4-methyl-2-oxopentanoate + H+ + NADH  (cytosol)
   Genes: leuB

10. 2-Oxo-4-methyl-3-carboxypentanoate decarboxylation, EC 1.1.1.85
   3-Carboxy-4-methyl-2-oxopentanoate + H+ → 4-Methyl-2-oxopentanoate + CO2  (cytosol)
   Genes: leuB

11. 3-isopropylmalate dehydratase, EC 4.2.1.33
   3-Carboxy-2-hydroxy-4-methylpentanoate ⇌ 2-Isopropylmaleate + H2O  (cytosol)
   Genes: leuC and leuD

12. L-threonine deaminase, EC 4.3.1.19
   L-Threonine → 2-Oxobutanoate + Ammonium  (cytosol)
   Genes: tdcB or sdaB or ilvA or sdaA

13. 2-aceto-2-hydroxybutanoate synthase, EC 2.2.1.6
   2-Oxobutanoate + H+ + Pyruvate → (S)-2-Aceto-2-hydroxybutanoate + CO2  (cytosol)
   Genes: (ilvI and ilvH) or (ilvN and ilvB)

14. Ketol-acid reductoisomerase (2-Acetolactate), EC 1.1.1.86
   (S)-2-Aceto-2-hydroxybutanoate + H+ + NADPH ⇌ (R)-2,3-Dihydroxy-3-methylpentanoate + NADP+  (cytosol)
   Genes: ilvC

15. Dihydroxy-acid dehydratase (2,3-dihydroxy-3-methylpentanoate), EC 4.2.1.9
   (R)-2,3-Dihydroxy-3-methylpentanoate → (S)-3-Methyl-2-oxopentanoate + H2O  (cytosol)
   Genes: ilvD

16. Isoleucine biosynthesi step i
   2-Oxobutanoate + Hydroxy ethyl Thiamin diphosphate → (S)-2-Aceto-2-hydroxybutanoate + Thiamine diphosphate  (cytosol)
   Genes: (ilvG and ilvM) or (ilvI and ilvH) or (ilvN and ilvB)

17. Acetolactate synthase, EC 2.2.1.6
   H+ + Pyruvate + Thiamine diphosphate → CO2 + Hydroxy ethyl Thiamin diphosphate  (cytosol)

18. Tartronate semialdehyde reductase, EC 1.1.1.60
   2-Hydroxy-3-oxopropanoate + H+ + NADH ⇌ (R)-Glycerate + NAD+  (cytosol)
   Genes: garR

Subsystem: Valine, Leucine, and Isoleucine Metabolism